Type: synthetic organic

Targets:
- protein tyrosine phosphatase non-receptor type 11 [PTPN11] (allosteric modulator, inhibition; pIC50 6.8; human; PMID 37774359)
- protein tyrosine phosphatase non-receptor type 11 [PTPN11] (allosteric modulator, inhibition; pIC50 9.0; human; PMID 37774359)

Ligand: migoprotafib